Pathway: ppGpp biosynthesis
Organism: Citrobacter koseri (strain ATCC BAA-895 / CDC 4225-83 / SGSC4696)

Class: Purine metabolism

Sub-pathway: ppGpp from GTP
Step 2 of 2: Guanosine-5'-triphosphate,3'-diphosphate pyrophosphatase, gene gppA (CKO_00121), UniProt A8ACT2, EC 3.6.1.40
  guanosine 3'-diphosphate 5'-triphosphate + H2O = guanosine 3',5'-bis(diphosphate) + phosphate + H(+) [RHEA:13073]
  Evidence for the pathway: by sequence model
